MNXR145372: L-amino acid ligase (met-phe)

Reaction: ATP + L-methionine + L-phenylalanine = ADP + Met-Phe + phosphate
Not balanced or not checked.
Compounds:
- ATP (MNXM3; chebi:30616), C10H12N5O13P3, charge -4, SMILES NC1=NC=NC2=C1N=CN2[C@@H]1O[C@H](COP(=O)([O-])OP(=O)([O-])OP(=O)([O-])[O-])[C@@H](O)[C@H]1O
- L-methionine (MNXM738804; chebi:57844), C5H11NO2S, charge 0, SMILES CSCC[C@H]([NH3+])C(=O)[O-]
- L-phenylalanine (MNXM741664; chebi:58095), C9H11NO2, charge 0, SMILES [NH3+][C@@H](CC1=CC=CC=C1)C(=O)[O-]
- ADP (MNXM40333; chebi:456216), C10H12N5O10P2, charge -3, SMILES NC1=NC=NC2=C1N=CN2[C@@H]1O[C@H](COP(=O)([O-])OP(=O)([O-])[O-])[C@@H](O)[C@H]1O
- Met-Phe (MNXM732138; seedM:cpd15616)
- phosphate (MNXM9; chebi:43474), HO4P, charge -2, SMILES [H]OP(=O)([O-])[O-]

The same reaction in each source database:
- ModelSEED rxn09917 (L-amino acid ligase (met-phe); LAAL28): ATP + L-Methionine + L-Phenylalanine = ADP + Phosphate + H+ + Met-Phe
